Polypeptide chain elongation in Rattus norvegicus (Rat)

Class: Protein biosynthesis

Member: Elongation factor G, mitochondrial, gene Gfm1, UniProt Q07803, EC 3.6.5.-
  GTP + H2O => GDP + phosphate + H(+) [RHEA:19669]
  Location: Mitochondrion
  Evidence for the pathway: by sequence model
Member: Elongation factor Ts, mitochondrial, gene Tsfm, UniProt Q9QYU2
  Location: Mitochondrion matrix
  Function: Associates with the EF-Tu.GDP complex and induces the exchange of GDP to GTP. It remains bound to the aminoacyl-tRNA.EF-Tu.GTP complex up to the GTP hydrolysis stage on the ribosome. Participates in mitochondrial translation (By similarity).
  Evidence for the pathway: by similarity
Member: Elongation factor Tu, mitochondrial, gene Tufm, UniProt P85834, EC 3.6.5.3
  GTP + H2O => GDP + phosphate + H(+) [RHEA:19669]
  Location: Mitochondrion matrix
  Evidence for the pathway: by similarity
